Regulon: furA regulon
Organism: Streptomyces coelicolor A3(2)
Source: Abasy Atlas
Regulator gene: SCO0561

Repressed targets (2):
- furA (SCO0561), Fe regulatory protein: strong evidence
- katG (SCO0560), catalase/peroxidase: strong evidence
